SUPT4H1: pathway-derived functional interactions
Reactome functional interaction network. Organism: Homo sapiens.

SUPT4H1 acts on [activation, same complex, shared input] CDK7, ELL, GTF2F1, GTF2F2, POLR2A, POLR2B, POLR2C, POLR2D, POLR2E, POLR2F, POLR2G, POLR2H, POLR2I, POLR2J, POLR2K, POLR2L.
SUPT4H1 acts on [activation] ELL2, ELL3, GTF2A1, GTF2A2, GTF2B, GTF2E1, GTF2E2, ICE1, ICE2, INTS1, INTS10, INTS11, INTS12, INTS13, INTS14, INTS2, INTS3, INTS4, INTS5, INTS6, INTS7, INTS8, INTS9, NABP1, NABP2, POU2F1, POU2F2, RPAP2, RPRD1A, RPRD1B, RPRD2, SNAPC1, SNAPC2, SNAPC3, SNAPC4, SNAPC5, SP1, TAF11, TAF13, TAF5, TAF6, TAF8, TAF9, TBP, ZC3H8, ZNF143.
SUPT4H1 acts on and is acted on by [activation, catalysis, same complex, shared input] CCNK, CCNT1, CCNT2, CDK9.
SUPT4H1 is acted on by [expression control] E2F1, FOSL2, GABPA, TCF7L2.
SUPT4H1 is functionally linked, without direction, to [same complex, shared input] AFF4, CCNH, CDC73, CDK12, CTDP1, CTR9, EAF1, EAF2, ELOA, ELOA2, ELOB, ELOC, ERCC2, ERCC3, GTF2H1, GTF2H2, GTF2H3, GTF2H4, GTF2H5, IWS1, LEO1, MLLT1, MLLT3, MNAT1, NCBP1, NCBP2, NELFA, NELFB, NELFCD, NELFE, PAF1, RTF1, SKIC8, SSRP1, SUPT16H, SUPT5H, SUPT6H, TCEA1.